Bipindoside
KEGG compound C08851

[Properties]
- Formula: C29H44O10
- Exact mass: 552.2934
- Mol weight: 552.65

[Classification]
- Phytochemical compounds > Terpenoids > Steroids > Cardanolide
- Glycosides > O-glycosides > Cardiac glycosides

[Cross-references]
- CAS: 6246-79-3
- PubChem: 11044
- KNApSAcK: C00003605
- NIKKAJI: J72.634F
